MNXR196330: UDP-alpha-D-xylose:cyanidin-3-O-beta-D-galactoside 2''-O-xylosyltransferase

Reaction: UDP + Cyanidin 3-O-(beta-D-xylosyl-(1->2)-beta-D-galactoside) + H(+) = UDP-alpha-D-xylose + Cyanidin 3-O-galactoside
Mass and charge balanced.
Compounds:
- UDP (MNXM1102128; chebi:58223), C9H11N2O12P2, charge -3, SMILES O=C1C=CN([C@@H]2O[C@H](COP(=O)([O-])OP(=O)([O-])[O-])[C@@H](O)[C@H]2O)C(=O)N1
- Cyanidin 3-O-(beta-D-xylosyl-(1->2)-beta-D-galactoside) (MNXM1368792; seedM:cpd31118), C26H28O15, charge 0, SMILES O=C1C=C(O)C=C2OC(C3=CC=C(O)C(O)=C3)=C(O[C@@H]3O[C@H](CO)[C@H](O)[C@H](O)[C@H]3O[C@@H]3OC[C@@H](O)[C@H](O)[C@H]3O)C=C12
- H(+) (MNXM1; mnx:PROTON), H, charge 1, SMILES [H+]
- UDP-alpha-D-xylose (MNXM1363954; chebi:57632), C14H20N2O16P2, charge -2, SMILES O=C1C=CN([C@@H]2O[C@H](COP(=O)([O-])OP(=O)([O-])O[C@H]3OC[C@@H](O)[C@H](O)[C@H]3O)[C@@H](O)[C@H]2O)C(=O)N1
- Cyanidin 3-O-galactoside (MNXM1370306; seedM:cpd05553), C21H20O11, charge 0, SMILES O=C1C=C(O)C=C2OC(C3=CC=C(O)C(O)=C3)=C(O[C@@H]3O[C@H](CO)[C@H](O)[C@H](O)[C@H]3O)C=C12
EC numbers: 2.4.2.50 (cyanidin 3-O-galactoside 2''-O-xylosyltransferase)

The same reaction in each source database:
- ModelSEED rxn40106 (UDP-alpha-D-xylose:cyanidin-3-O-beta-D-galactoside 2''-O-xylosyltransferase): UDP-xylose + Cyanidin 3-O-galactoside = UDP + Cyanidin 3-O-(beta-D-xylosyl-(1->2)-beta-D-galactoside)
- ModelSEED rxn44943: UDP-xylose + Cyanidin 3-O-galactoside = UDP + cyanidin 3-O-(beta-D-xylosyl-(1->2)-beta-D-galactoside)
